linoleoylcarnitine
Rattus norvegicus, Comparative Toxicogenomics Database, MeSH C037735

Effects on cell and tissue processes:
- [Amiodarone affects carnitine metabolic process] which results in decreased abundance of linoleoylcarnitine, in Serum (PMID 32084307)
- [Amiodarone affects carnitine metabolic process] which results in increased abundance of linoleoylcarnitine, in Liver (PMID 32084307)
- [colistinmethanesulfonic acid affects carnitine metabolic process] which results in decreased abundance of linoleoylcarnitine, in Liver (PMID 35189178)
- [Indomethacin affects carnitine metabolic process] which results in increased abundance of linoleoylcarnitine, in Liver (PMID 36868495)
